Reaction: UDP + Trihexosylceramide = UDP-alpha-D-galactose + Lactosyl-Ceramides
Not balanced or not checked.
Compounds:
- UDP (MNXM1102128; chebi:58223), C9H11N2O12P2, charge -3, SMILES O=C1C=CN([C@@H]2O[C@H](COP(=O)([O-])OP(=O)([O-])[O-])[C@@H](O)[C@H]2O)C(=O)N1
- Trihexosylceramide (MNXM1371201; seedM:cpd02885), C37H66NO18*, charge 0, SMILES [*]C(=O)N[C@@H](CO[C@@H]1O[C@H](CO)[C@@H](O[C@@H]2O[C@H](CO)[C@H](O[C@H]3O[C@H](CO)[C@H](O)[C@H](O)[C@H]3O)[C@H](O)[C@H]2O)[C@H](O)[C@H]1O)[C@H](O)/C=C/CCCCCCCCCCCCC
- UDP-alpha-D-galactose (MNXM1104754; chebi:66914), C15H22N2O17P2, charge -2, SMILES O=C1C=CN([C@@H]2O[C@H](COP(=O)([O-])OP(=O)([O-])O[C@H]3O[C@H](CO)[C@H](O)[C@H](O)[C@H]3O)[C@@H](O)[C@H]2O)C(=O)N1
- Lactosyl-Ceramides (MNXM527861; seedM:cpd27394), C31H56NO13*, charge 0, SMILES [*]C(=O)N[C@@H](CO[C@@H]1O[C@H](CO)[C@@H](O[C@@H]2O[C@H](CO)[C@H](O)[C@H](O)[C@H]2O)[C@H](O)[C@H]1O)[C@H](O)/C=C/CCCCCCCCCCCCC

The same reaction in each source database:
- ModelSEED: UDP-galactose + Lactosyl-Ceramides = UDP + Trihexosylceramide
- ModelSEED: Lactosyl-Ceramides + UDP-D-galactopyranose = UDP + Trihexosylceramide

Names: UDP-galactose:lactosylceramide 4II-alpha-D-galactosyltransferase; 2.4.1.228-RXN.c; Galbeta1-4Glcbeta1-Cer alpha1,4-galactosyltransferase; UDP-galactose:beta-D-galactosyl-(1->4)-D-glucosyl(1<->1)ceramide 4II-alpha-D-galactosyltransferase; UDP-galactose:beta-D-galactosyl-(1->4)-D-glucosyl-(1<->1)-ceramide 4II-alpha-D-galactosyltransferase; globotriaosylceramide/CD77 synthase; histo-blood group Pk UDP-galactose; lactosylceramide 4-alpha-galactosyltransferase
EC numbers: 2.4.1.228 (lactosylceramide 4-alpha-galactosyltransferase)
Source identifiers: ModelSEED rxn17579, ModelSEED rxn46504
MetaNetX MNXR174120
